EC 1.4.3.3: D-amino-acid oxidase (BRENDA) (part 9 of 19)
Reaction: a D-amino acid + H2O + O2 = a 2-oxo carboxylate + NH3 + H2O2

IC50 (continued):
- 0.000424 mM for 3-hydroxy-1,8-naphthyridin-2(1H)-one hydrobromide (pH 8.5, recombinant enzyme, with substrate D-serine); Rattus norvegicus [Duplantier 2009]
- 0.00044 mM for 2-[2-(1H-benzimidazol-1-yl)ethyl]-6-hydroxy-1,2,4-triazine-3,5(2H,4H)-dione (at pH 8.5 and 25°C); Homo sapiens [Hin 2015]
- 0.000444 mM for 6-fluoro-1,2-benzisoxazol-3-ol; Rattus norvegicus [Ferraris 2008]
- 0.00046 mM for 7-fluoro-1,4-dihydropyrido[2,3-b]pyrazine-2,3-dione (at pH 8.2 and 37°C); Sus scrofa [Xie 2016]
- 0.00048 mM for 7-bromo-8-chloro-1,4-dihydropyrido[2,3-b]pyrazine-2,3-dione (at pH 8.2 and 37°C); Sus scrofa [Xie 2016]
- 0.0005 mM for 2-[(3,4-dichlorophenoxy)methyl]-5-hydroxy-4H-pyran-4-one (pH and temperature not specified in the publication); Homo sapiens [Raje 2013]
- 0.0005 mM for 5-hydroxy-2-(2-phenylethyl)-4H-pyran-4-one (pH and temperature not specified in the publication); Homo sapiens [Raje 2013]
- 0.000507 mM for 6-chloro-1,2-benzisoxazol-3-ol; Homo sapiens [Sparey 2008]
- 0.000516 mM for 4H-pyrrolo[2,3-d][1,3]thiazole-5-carboxylic acid; Homo sapiens [Sparey 2008]
- 0.00052 mM for 8-trifluoromethyl-1,4-dihydropyrido[2,3-b]pyrazine-2,3-dione (at pH 8.2 and 37°C); Sus scrofa [Xie 2016]
- 0.00053 mM for 7,8-dibromo-1,4-dihydropyrido[2,3-b]pyrazine-2,3-dione (at pH 8.2 and 37°C); Sus scrofa [Xie 2016]
- 0.000599 mM for 5-bromo-1,2-benzisoxazol-3-ol; Rattus norvegicus [Ferraris 2008]
- 0.0006 mM for 3-[(cyclohexylmethyl)sulfanyl]-5-hydroxy-1,2,4-triazin-6(1H)-one (pH and temperature not specified in the publication); Homo sapiens [Hin 2016]
- 0.00063 mM for 8-methyl-1,4-dihydropyrido[2,3-b]pyrazine-2,3-dione (at pH 8.2 and 37°C); Sus scrofa [Xie 2016]
- 0.00065 mM for 7,8-dichloro-1,4-dihydropyrido[2,3-b]pyrazine-2,3-dione (at pH 8.2 and 37°C); Sus scrofa [Xie 2016]
- 0.00067 mM for 6-(3,3-dimethylbutyl)-4-hydroxypyridazin-3(2H)-one (in 50 mM potassium phosphate buffer (pH 7.5), at 22°C); Homo sapiens [Hondo 2013]
- 0.0007 mM for 2-[(4-chlorophenoxy)methyl]-5-hydroxy-4H-pyran-4-one (pH and temperature not specified in the publication); Homo sapiens [Raje 2013]
- 0.0007 mM for 3-[[([1,1'-biphenyl]-3-yl)methyl]sulfanyl]-5-hydroxy-1,2,4-triazin-6(1H)-one (pH and temperature not specified in the publication); Homo sapiens [Hin 2016]
- 0.00072 mM for 5-chlorothiophene-2-carboxylic acid (pH 8.5, 23°C); Homo sapiens [Kato 2018]
- 0.000722 mM for 6-nitro-1,2-benzisoxazol-3-ol; Rattus norvegicus [Ferraris 2008]
- 0.000745 mM for 1H-indole-2-carboxylic acid; Homo sapiens [Sparey 2008]
- 0.00076 mM for 6-hydroxy-2-[2-(pyridin-2-yl)ethyl]-1,2,4-triazine-3,5(2H,4H)-dione (at pH 8.5 and 25°C); Homo sapiens [Hin 2015]
- 0.000784 mM for 3-hydroxy-1,7-naphthyridin-2(1H)-one hydrobromide (pH 8.5, recombinant enzyme, with substrate D-serine); Homo sapiens [Duplantier 2009]
- 0.0008 mM for 2-[(4-fluorophenoxy)methyl]-5-hydroxy-4H-pyran-4-one (pH and temperature not specified in the publication); Homo sapiens [Raje 2013]
- 0.0008 mM for 5-hydroxy-2-[(naphthalen-2-yloxy)methyl]-4H-pyran-4-one (pH and temperature not specified in the publication); Homo sapiens [Raje 2013]
- 0.0009 mM for 5-hydroxy-2-(phenoxymethyl)-4H-pyran-4-one (pH and temperature not specified in the publication); Homo sapiens [Raje 2013]
- 0.0009 mM for 5-hydroxy-2-[(naphthalen-1-yloxy)methyl]-4H-pyran-4-one (pH and temperature not specified in the publication); Homo sapiens [Raje 2013]
- 0.000901 mM for 5-methylpyrazole-3-carboxylic acid; Homo sapiens, Rattus norvegicus [Williams 2009]
- 0.00091 mM for 5-methylpyrazole-3-carboxylic acid; Homo sapiens [Adage 2008]
- 0.00091 mM for 5-methylpyrazole-3-carboxylic acid (at pH 7.0 and 25°C); Homo sapiens [Sacchi 2012]
- 0.00091 mM for 5-methylpyrazole-3-carboxylic acid (pH and temperature not specified in the publication); Homo sapiens [Pollegioni 2011]
- 0.00113 mM for 7-chloro-8-methyl-1,4-dihydropyrido[2,3-b]pyrazine-2,3-dione (at pH 8.2 and 37°C); Homo sapiens [Xie 2016]
- 0.001153 mM for 3-cyano-4H-thieno[3,2-b]pyrrole-5-carboxylic acid; Homo sapiens [Sparey 2008]
- 0.0013 mM for 4-(difluoromethyl)thiophene-2-carboxylic acid (pH 8.5, 23°C); Homo sapiens [Kato 2018]
- 0.0013 mM for 4-methylthiophene-2-carboxylic acid (pH 8.5, 23°C); Homo sapiens [Kato 2018]
- 0.0013 mM for 5-bromothiophene-2-carboxylic acid (pH 8.5, 23°C); Homo sapiens [Kato 2018]
- 0.00138 mM for 8-bromo-7-chloro-1,4-dihydropyrido[2,3-b]pyrazine-2,3-dione (at pH 8.2 and 37°C); Homo sapiens [Xie 2016]
- 0.0014 mM for 5-fluorothiophene-2-carboxylic acid (pH 8.5, 23°C); Homo sapiens [Kato 2018]
- 0.001426 mM for 3-chloro-4H-furo[3,2-b]pyrrole-5-carboxylic acid; Homo sapiens [Sparey 2008]
- 0.001445 mM for 7-fluoro-3-hydroxyquinolin-2(1H)-one (pH 8.5, recombinant enzyme, with substrate D-serine); Rattus norvegicus [Duplantier 2009]
- 0.0015 mM for 3-hydroxypyridin-2(1H)-one (in 50 mM potassium phosphate buffer (pH 7.5), at 22°C); Homo sapiens [Hondo 2013]
- 0.00151 mM for 5-iodo-1,2-benzisoxazol-3-ol; Rattus norvegicus [Ferraris 2008]
- 0.0017 mM for 6-hydroxy-2-(3-phenylpropyl)-1,2,4-triazine-3,5(2H,4H)-dione (at pH 8.5 and 25°C); Homo sapiens [Hin 2015]
- 0.00188 mM for benzo[d]isoxazol-3-ol; Rattus norvegicus [Ferraris 2008]
- 0.002 mM for kojic acid (pH and temperature not specified in the publication); Homo sapiens [Raje 2013]
- 0.00224 mM for 8-bromo-1,4-dihydropyrido[2,3-b]pyrazine-2,3-dione (at pH 8.2 and 37°C); Rattus norvegicus [Xie 2016]
- 0.0024 mM for 8-ethyl-1,4-dihydropyrido[2,3-b]pyrazine-2,3-dione (at pH 8.2 and 37°C); Sus scrofa [Xie 2016]
- 0.00257 mM for 6-methoxy-1,2-benzisoxazol-3-ol; Rattus norvegicus [Ferraris 2008]
- 0.00275 mM for 3-hydroxy-6-methylquinolin-2(1H)-one (pH 8.5, recombinant enzyme, with substrate D-serine); Homo sapiens [Duplantier 2009]
- 0.0028 mM for 6-hydroxy-2-methyl-1,2,4-triazine-3,5(2H,4H)-dione (at pH 8.5 and 25°C); Homo sapiens [Hin 2015]
- 0.00295 mM for 5-nitro-1,2-benzisoxazol-3-ol; Rattus norvegicus [Ferraris 2008]
- 0.003 mM for 5-hydroxy-2-[(pyridin-3-yloxy)methyl]-4H-pyran-4-one (pH and temperature not specified in the publication); Homo sapiens [Raje 2013]
- 0.003081 mM for 3-hydroxy-1,6-naphthyridin-2(1H)-one hydrobromide (pH 8.5, recombinant enzyme, with substrate D-serine); Rattus norvegicus [Duplantier 2009]
- 0.003665 mM for 5-ethyl-3-hydroxyquinolin-2(1H)-one (pH 8.5, recombinant enzyme, with substrate D-serine); Rattus norvegicus [Duplantier 2009]
- 0.004 mM for 5-hydroxy-2-[(pyrimidin-2-ylsulfanyl)methyl]-4H-pyran-4-one (pH and temperature not specified in the publication); Homo sapiens [Raje 2013]
- 0.004 mM for 5-hydroxy-3-(3-phenylpropyl)-1,2,4-triazin-6(1H)-one (pH and temperature not specified in the publication); Homo sapiens [Hin 2016]
- 0.00416 mM for 7-chloro-8-methyl-1,4-dihydropyrido[2,3-b]pyrazine-2,3-dione (at pH 8.2 and 37°C); Rattus norvegicus [Xie 2016]
- 0.004204 mM for 4H-pyrrolo[3,2-d][1,3]thiazole-5-carboxylic acid; Homo sapiens [Sparey 2008]
- 0.0046 mM for 5-methylthiophene-2-carboxylic acid (pH 8.5, 23°C); Homo sapiens [Kato 2018]
- 0.005 mM for 1,4-dihydropyrrolo[3,2-c]pyrazole-5-carboxylic acid (IC50 above 0.005 mM); Homo sapiens [Sparey 2008]
- 0.005 mM for 1H-pyrrole-2-carboxylic acid (IC50 above 0.005 mM); Homo sapiens [Sparey 2008]
- 0.005 mM for 2,3-dimethyl-4H-furo[3,2-b]pyrrole-5-carboxylic acid (IC50 above 0.005 mM); Homo sapiens [Sparey 2008]
- 0.005 mM for 2-(2,4-dichlorophenyl)-4H-furo[3,2-b]pyrrole-5-carboxylic acid (IC50 above 0.005 mM); Homo sapiens [Sparey 2008]
- 0.005 mM for 2-(3-chlorophenyl)-4H-furo[3,2-b]pyrrole-5-carboxylic acid (IC50 above 0.005 mM); Homo sapiens [Sparey 2008]
- 0.005 mM for 2-(4-chlorophenyl)-4H-furo[3,2-b]pyrrole-5-carboxylic acid (IC50 above 0.005 mM); Homo sapiens [Sparey 2008]
- 0.005 mM for 2-chloro-4H-furo[3,2-b]pyrrole-5-carboxylic acid (IC50 above 0.005 mM); Homo sapiens [Sparey 2008]
- 0.005 mM for 2-chloro-4H-thieno[3,2-b]pyrrole-5-carboxylic acid (IC50 above 0.005 mM); Homo sapiens [Sparey 2008]
- 0.005 mM for 2-phenyl-4H-furo[3,2-b]pyrrole-5-carboxylic acid (IC50 above 0.005 mM); Homo sapiens [Sparey 2008]
- 0.005 mM for 3-(3-chlorophenyl)-4H-furo[3,2-b]pyrrole-5-carboxylic acid (IC50 above 0.005 mM); Homo sapiens [Sparey 2008]
- 0.005 mM for 3-(4-chlorophenyl)-4H-furo[3,2-b]pyrrole-5-carboxylic acid (IC50 above 0.005 mM); Homo sapiens [Sparey 2008]
- 0.005 mM for 3-(hydroxymethyl)-4H-furo[3,2-b]pyrrole-5-carboxylic acid (IC50 above 0.005 mM); Homo sapiens [Sparey 2008]
- 0.005 mM for 3-pyridin-3-yl-4H-furo[3,2-b]pyrrole-5-carboxylic acid (IC50 above 0.005 mM); Homo sapiens [Sparey 2008]
- 0.005 mM for 4H-pyrrolo[2,3-d][1,3]oxazole-5-carboxylic acid (IC50 above 0.005 mM); Homo sapiens [Sparey 2008]
- 0.005 mM for 6-(trifluoromethyl)-1,2-benzisoxazol-3-ol; Rattus norvegicus [Ferraris 2008]
- 0.0051 mM for 2-benzyl-6-hydroxy-1,2,4-triazine-3,5(2H,4H)-dione (at pH 8.5 and 25°C); Homo sapiens [Hin 2015]
- 0.0057 mM for 1,4-dihydropyrido[2,3-b]pyrazine-2,3-dione (at pH 8.2 and 37°C); Sus scrofa [Xie 2016]
- 0.0067 mM for 7-chloro-1,4-dihydropyrido[2,3-b]pyrazine-2,3-dione (at pH 8.2 and 37°C); Sus scrofa [Xie 2016]
- 0.0073 mM for 4,5-dimethylthiophene-2-carboxylic acid (pH 8.5, 23°C); Homo sapiens [Kato 2018]
- 0.0078 mM for thiophene-2-carboxylic acid (pH 8.5, 23°C); Homo sapiens [Kato 2018]
- 0.00782 mM for 4-fluoro-1,2-benzisoxazol-3-ol; Rattus norvegicus [Ferraris 2008]
- 0.00799 mM for 8-bromo-7-chloro-1,4-dihydropyrido[2,3-b]pyrazine-2,3-dione (at pH 8.2 and 37°C); Rattus norvegicus [Xie 2016]
- 0.00847 mM for 3-hydroxy-5-methylquinolin-2(1H)-one (pH 8.5, recombinant enzyme, with substrate D-serine); Rattus norvegicus [Duplantier 2009]
- 0.00872 mM for 8-chloro-3-hydroxyquinolin-2(1H)-one (pH 8.5, recombinant enzyme, with substrate D-serine); Rattus norvegicus [Duplantier 2009]
- 0.0088 mM for 5-(difluoromethyl)thiophene-2-carboxylic acid (pH 8.5, 23°C); Homo sapiens [Kato 2018]
- 0.0124 mM for 7-bromo-1,4-dihydropyrido[2,3-b]pyrazine-2,3-dione (at pH 8.2 and 37°C); Sus scrofa [Xie 2016]
- 0.0144 mM for 8-ethyl-3-hydroxyquinolin-2(1H)-one (pH 8.5, recombinant enzyme, with substrate D-serine); Homo sapiens [Duplantier 2009]
- 0.016 mM for benzoate (pH and temperature not specified in the publication); Homo sapiens [Pollegioni 2011]
- 0.0173 mM for 3-hydroxy-4-methylquinolin-2(1H)-one (pH 8.5, recombinant enzyme, with substrate D-serine); Homo sapiens [Duplantier 2009]
- 0.0177 mM for 6-methyl-1,4-dihydropyrido[2,3-b]pyrazine-2,3-dione (at pH 8.2 and 37°C); Sus scrofa [Xie 2016]
- 0.02 mM for 2-[(benzyloxy)methyl]-5-hydroxy-4H-pyran-4-one (pH and temperature not specified in the publication); Homo sapiens [Raje 2013]
- 0.0203 mM for 6-chloro-1,4-dihydropyrido[2,3-b]pyrazine-2,3-dione (at pH 8.2 and 37°C); Sus scrofa [Xie 2016]
- 0.021 mM for 5-(trifluoromethyl)thiophene-2-carboxylic acid (pH 8.5, 23°C); Homo sapiens [Kato 2018]
- 0.0226 mM for 7-ethyl-3-hydroxyquinolin-2(1H)-one (pH 8.5, recombinant enzyme, with substrate D-serine); Homo sapiens [Duplantier 2009]
- 0.0229 mM for 7-trifluoromethyl-1,4-dihydropyrido[2,3-b]pyrazine-2,3-dione (at pH 8.2 and 37°C); Sus scrofa [Xie 2016]
- 0.023 mM for 7-fluoro-1,2-benzisoxazol-3-ol; Rattus norvegicus [Ferraris 2008]
- 0.0336 mM for quinoxaline-2,3-dione (at pH 8.2 and 37°C); Sus scrofa [Xie 2016]
- 0.0367 mM for 7-methyl-1,4-dihydropyrido[2,3-b]pyrazine-2,3-dione (at pH 8.2 and 37°C); Sus scrofa [Xie 2016]
- 0.04 mM for 2-(3,3-dimethylbutyl)-6-hydroxy-1,2,4-triazine-3,5(2H,4H)-dione (at pH 8.5 and 25°C); Homo sapiens [Hin 2015]
- 0.04 mM for 5-hydroxy-3-[(2-phenylethyl)sulfanyl]-1,2,4-triazin-6(1H)-one (pH and temperature not specified in the publication); Homo sapiens [Hin 2016]
- 0.05 mM for 5-hydroxy-2-(methoxymethyl)-4H-pyran-4-one (pH and temperature not specified in the publication); Homo sapiens [Raje 2013]
- 0.05 mM for 7-hydroxypyrido[2,3-b]pyrazin-6(5H)-one (pH 8.5, recombinant enzyme, with substrate D-serine); Homo sapiens [Duplantier 2009]
- 0.0857 mM for 8-methoxy-1,4-dihydropyrido[2,3-b]pyrazine-2,3-dione (at pH 8.2 and 37°C); Sus scrofa [Xie 2016]
- 0.1 mM for 4-(trifluoromethyl)-1,2-benzisoxazol-3-ol (IC50 above 0.1 mM); Rattus norvegicus [Ferraris 2008]
- 0.1 mM for 6-ethoxy-1,2-benzisoxazol-3-ol (IC50 above 0.1 mM); Rattus norvegicus [Ferraris 2008]
- 0.1 mM for 6-ethoxy-1,4-dihydropyrido[2,3-b]pyrazine-2,3-dione (at pH 8.2 and 37°C); Sus scrofa [Xie 2016]
- 0.1 mM for 6-hydroxy-2-phenyl-1,2,4-triazine-3,5(2H,4H)-dione (at pH 8.5 and 25°C); Homo sapiens [Hin 2015]
- 0.1 mM for 6-methoxy-1,4-dihydropyrido[2,3-b]pyrazine-2,3-dione (at pH 8.2 and 37°C); Sus scrofa [Xie 2016]
- 0.1 mM for 7-fluoro-6-(trifluoromethyl)-1,2-benzisoxazol-3-ol (IC50 above 0.1 mM); Rattus norvegicus [Ferraris 2008]
- 0.1 mM for 7-methyl-1,2-benzisoxazol-3-ol (IC50 above 0.1 mM); Rattus norvegicus [Ferraris 2008]
- 0.1 mM for 8-ethoxy-1,4-dihydropyrido[2,3-b]pyrazine-2,3-dione (at pH 8.2 and 37°C); Sus scrofa [Xie 2016]
- 0.1 mM for 8-isopropoxy-1,4-dihydropyrido[2,3-b]pyrazine-2,3-dione (at pH 8.2 and 37°C); Sus scrofa [Xie 2016]
- 0.3 mM for 6-(benzyloxy)-1,4-dihydropyrido[2,3-b]pyrazine-2,3-dione (at pH 8.2 and 37°C); Sus scrofa [Xie 2016]
- 0.3 mM for 6-phenethoxy-1,4-dihydropyrido[2,3-b]pyrazine-2,3-dione (at pH 8.2 and 37°C); Sus scrofa [Xie 2016]
- 0.3 mM for 8-(benzyloxy)-1,4-dihydropyrido[2,3-b]pyrazine-2,3-dione (at pH 8.2 and 37°C); Sus scrofa [Xie 2016]
- 0.3 mM for 8-phenylethoxy-1,4-dihydropyrido[2,3-b]pyrazine-2,3-dione (at pH 8.2 and 37°C); Sus scrofa [Xie 2016]
- 0.3 mM for 8-phenylpropoxy-1,4-dihydropyrido[2,3-b]pyrazine-2,3-dione (at pH 8.2 and 37°C); Sus scrofa [Xie 2016]
- 1 mM for 2,3-dioxo-1,2,3,4-tetrahydropyrido[2,3-b]pyrazine-7-carboxylic acid (at pH 8.2 and 37°C); Sus scrofa [Xie 2016]
- 1 mM for 8-phenoxy-1,4-dihydropyrido[2,3-b]pyrazine-2,3-dione (at pH 8.2 and 37°C); Sus scrofa [Xie 2016]
- 1 mM for methyl 2,3-dioxo-1,2,3,4-tetrahydropyrido[2,3-b]pyrazine-7-carboxylate (at pH 8.2 and 37°C); Sus scrofa [Xie 2016]
- 300 mM for NaCl (in 100 mM potassium phosphate buffer pH 8.0, at 30°C); Trigonopsis variabilis [Kopf 2011]

KM:
- DAAO-lingand interaction kinetics, overview; Homo sapiens [Caldinelli 2010]
- kinetics in comparison to the human enzyme, overview; Caenorhabditis elegans [Katane 2010b]
- reaction kinetics of oxidative and reductive half-reactions of wild-type and mutant enzymes, overview; Rhodotorula toruloides [Saam 2010]
- steady-state kinetics, reductive and oxidative half-reactions, overview; Rhodotorula toruloides [Rosini 2009]
- the dextran-conjugated enzyme shows decreased KM-values for D-amino acids; Sus scrofa [Bakke 2004]
- 0.00045 mM for FAD; Sus scrofa [Bergmeyer 1974]
- 0.01 mM for D-2-naphthyl-glycine (wild type enzyme, in 75 mM sodium diphosphate buffer, pH 8.5 at 25°C); Rhodotorula toruloides [Caligiuri 2008]
- 0.015 mM for 2,6-dichlorophenolindophenol (with D-alanine); Sus scrofa [Dixon 1965b, Bergmeyer 1974]
- 0.03 mM for D-1-naphthyl-alanine (mutant enzyme M213G, in 75 mM sodium diphosphate buffer, pH 8.5 at 25°C); Rhodotorula toruloides [Caligiuri 2008]
- 0.03 mM for D-2-naphthyl-glycine (mutant enzyme M213G, in 75 mM sodium diphosphate buffer, pH 8.5 at 25°C); Rhodotorula toruloides [Caligiuri 2008]
- 0.03 mM for D-4-chloro-phenylglycine (wild type enzyme, in 75 mM sodium diphosphate buffer, pH 8.5 at 25°C); Rhodotorula toruloides [Caligiuri 2008]
- 0.036 mM for D-alanine (pH 8.5, 15°C, mutant G52V); Rhodotorula toruloides [Saam 2010]
- 0.04 mM for D-1-naphthyl-alanine (wild type enzyme, in 75 mM sodium diphosphate buffer, pH 8.5 at 25°C); Rhodotorula toruloides [Caligiuri 2008]
- 0.04 mM for D-2-naphthyl-alanine (wild type enzyme, in 75 mM sodium diphosphate buffer, pH 8.5 at 25°C); Rhodotorula toruloides [Caligiuri 2008]
- 0.04 mM for D-Phe (pH 8.5, 25°C, mutant enzyme Y238F); Rhodotorula toruloides [Boselli 2002]
- 0.049 mM for D-Leu (at pH 8.0 and 60°C); Rubrobacter xylanophilus [Takahashi 2014]
- 0.05 mM for D-1-naphthyl-glycine (mutant enzyme M213G, in 75 mM sodium diphosphate buffer, pH 8.5 at 25°C); Rhodotorula toruloides [Caligiuri 2008]
- 0.052 mM for D-Ile (at pH 8.0 and 60°C); Rubrobacter xylanophilus [Takahashi 2014]
- 0.06 mM for D-2-naphthyl-alanine (mutant enzyme M213G, in 75 mM sodium diphosphate buffer, pH 8.5 at 25°C); Rhodotorula toruloides [Caligiuri 2008]
- 0.06 mM for D-phenylalanine; Trigonopsis variabilis [Kubicek-Pranz 1985]
- 0.06 mM for O2 (mutant R285K); Rhodotorula toruloides [Molla 2000]
- 0.063 mM for D-Norvaline; Sus scrofa [Dixon 1965b]
- 0.067 mM for methylene blue (with D-alanine); Sus scrofa [Dixon 1965b, Bergmeyer 1974]
- 0.068 mM for D-Phe (mutant enzyme F258A, in 50 mM potassium phosphate buffer, pH 8.0, at 30°C); Trigonopsis variabilis [Komarova 2012]
- 0.07 mM for D-Phe (pH 8.5, 25°C, mutant enzyme Y238S); Rhodotorula toruloides [Boselli 2002]
- 0.08 mM for D-leucine; Trigonopsis variabilis [Kubicek-Pranz 1985]
- 0.08 mM for O2 (mutant R285A); Rhodotorula toruloides [Molla 2000]
- 0.087 mM for D-Tyr (mutant enzyme F258A, in 50 mM potassium phosphate buffer, pH 8.0, at 30°C); Trigonopsis variabilis [Komarova 2012]
- 0.094 mM for D-Val (at pH 8.0 and 60°C); Rubrobacter xylanophilus [Takahashi 2014]
- 0.13 mM for D-2-chloro-phenylglycine (wild type enzyme, in 75 mM sodium diphosphate buffer, pH 8.5 at 25°C); Rhodotorula toruloides [Caligiuri 2008]
- 0.134 mM for D-Phe (mutant enzyme F258S, in 50 mM potassium phosphate buffer, pH 8.0, at 30°C); Trigonopsis variabilis [Komarova 2012]
- 0.15 mM for D-homo-phenylalanine (mutant enzyme M213G, in 75 mM sodium diphosphate buffer, pH 8.5 at 25°C); Rhodotorula toruloides [Caligiuri 2008]
- 0.15 mM for O2 (at pH 8.3 and 25°C); Sus scrofa [Pollegioni 2007b]
- 0.15 mM for O2 (pH 8.5, 15°C, mutant G52V); Rhodotorula toruloides [Saam 2010]
- 0.17 mM for D-tryptophan; Trigonopsis variabilis [Kubicek-Pranz 1985]
- 0.18 mM for O2; Sus scrofa [Bergmeyer 1974]
- 0.18 mM for O2 (with D-alanine); Sus scrofa [Dixon 1965b]
- 0.18 mM for O2 (with D-methionine); Rhodotorula toruloides [Pollegioni 1992]
- 0.197 mM for D-Tyr (at pH 8.0 and 60°C); Rubrobacter xylanophilus [Takahashi 2014]
- 0.2 mM for D-4-chloro-phenylglycine (mutant enzyme M213G, in 75 mM sodium diphosphate buffer, pH 8.5 at 25°C); Rhodotorula toruloides [Caligiuri 2008]
- 0.2 mM for D-alanine (apparent value, at 25°C); Cyprinus carpio [Pollegioni 2007a]
- 0.2 mM for D-Met (pH 8.5, 25°C, wild-type enzyme); Rhodotorula toruloides [Sacchi 2002]
- 0.2 mM for D-phenylalanine; Trigonopsis variabilis [Schraeder 1996]
- 0.2 mM for D-phenylalanine (mutant enzyme M213G, in 75 mM sodium diphosphate buffer, pH 8.5 at 25°C); Rhodotorula toruloides [Caligiuri 2008]
- 0.2 mM for D-Trp (pH 8.5, 25°C, mutant enzyme Y238S); Rhodotorula toruloides [Boselli 2002]
- 0.21 mM for D-methionine (pH 8, 55°C); Rasamsonia emersonii [Shimekake 2019]
- 0.22 mM for D-alanine (mutant enzyme Y223S, in 50 mM sodium diphosphate, pH 8.5, at air (21%) oxygen saturation, at 25°C, apparent value); Rhodotorula toruloides [Boselli 2007]
- 0.226 mM for D-Tyr (pH 8.0, 37°C); Cyprinus carpio [Sarower 2005]
- 0.227 mM for D-Leu (mutant enzyme F258S, in 50 mM potassium phosphate buffer, pH 8.0, at 30°C); Trigonopsis variabilis [Komarova 2012]
- 0.23 mM for D-Ala (pH 8.0, 37°C); Cyprinus carpio [Sarower 2005]
- 0.23 mM for D-leucine; Sus scrofa [Moreno 1996]
- 0.24 mM for D-methionine; Neurospora crassa [Rosenfeld 1977]
- 0.25 mM for O2 (pH 8.5, 25°C, mutant enzyme S335G, reaction with D-Ala); Rhodotorula toruloides [Boselli 2004]
- 0.26 mM for O2 (pH 8.5, 25°C, mutant enzyme Y238F); Rhodotorula toruloides [Boselli 2002]
- 0.263 mM for D-Val (pH 8.0, 37°C); Cyprinus carpio [Sarower 2005]
- 0.27 mM for D-methionine; Trigonopsis variabilis [Kubicek-Pranz 1985]
- 0.28 mM for D-leucine; Trigonopsis variabilis, Neurospora crassa [Berg 1976, Rosenfeld 1977]
- 0.29 mM for D-methionine; Trigonopsis variabilis [Schraeder 1996]
- 0.29 mM for D-phenylalanine; Rhodotorula toruloides [Pollegioni 1992]
- 0.3 mM for D-homo-phenylalanine (wild type enzyme, in 75 mM sodium diphosphate buffer, pH 8.5 at 25°C); Rhodotorula toruloides [Caligiuri 2008]
- 0.3 mM for D-methionine (mutant enzyme T60A/Q144R/K152E, apparent value, at 25°C and pH 8.5); Rhodotorula toruloides [Rosini 2008]
- 0.3 mM for D-Phe (pH 8.5, 25°C, wild-type enzyme); Rhodotorula toruloides [Boselli 2002]
- 0.3 mM for D-phenylalanine (wild type enzyme, in 75 mM sodium diphosphate buffer, pH 8.5 at 25°C); Rhodotorula toruloides [Caligiuri 2008]
- 0.3 mM for D-Trp (pH 8.5, 25°C, mutant enzyme Y238F); Rhodotorula toruloides [Boselli 2002]
- 0.3 mM for D-Trp (pH 8.5, 25°C, wild-type enzyme); Rhodotorula toruloides [Boselli 2002]
- 0.3 mM for D-tryptophan; Rhodotorula toruloides [Pollegioni 1992]
- 0.33 mM for D-1-naphthyl-glycine (wild type enzyme, in 75 mM sodium diphosphate buffer, pH 8.5 at 25°C); Rhodotorula toruloides [Caligiuri 2008]
- 0.33 mM for D-Pro (at pH 8.0 and 37°C); Sus scrofa [Liu 2017]
- 0.357 mM for D-Phe (pH 8.0, 37°C); Cyprinus carpio [Sarower 2005]
- 0.37 mM for D-Phe (wild type enzyme, in 50 mM potassium phosphate buffer, pH 8.0, at 30°C); Trigonopsis variabilis [Komarova 2012]
- 0.38 mM for D-phenylglycine; Trigonopsis variabilis [Schraeder 1996]
- 0.38 mM for D-Pro (at pH 7.5 and 37°C); Sus scrofa [Liu 2017]
- 0.39 mM for D-norleucine; Rhodotorula toruloides [Pollegioni 1992]
- 0.4 mM for D-2-chloro-phenylglycine (mutant enzyme M213G, in 75 mM sodium diphosphate buffer, pH 8.5 at 25°C); Rhodotorula toruloides [Caligiuri 2008]
- 0.4 mM for D-alanine (mutant enzyme Q339E, in 50 mM sodium diphosphate, pH 8.5, at air (21%) oxygen saturation, at 25°C, apparent value); Rhodotorula toruloides [Boselli 2007]
- 0.4 mM for D-alanine (mutant enzyme Y228F, in 50 mM sodium diphosphate, pH 8.5, at air (21%) oxygen saturation, at 25°C, apparent value); Rhodotorula toruloides [Boselli 2007]
- 0.4 mM for D-alanine (mutant enzyme Y238S, in 50 mM sodium diphosphate, pH 8.5, at air (21%) oxygen saturation, at 25°C, apparent value); Rhodotorula toruloides [Boselli 2007]
- 0.4 mM for D-Met (pH 8.3, 37°C, mutant enzyme F42C); Sus scrofa [Bakke 2006]
- 0.4 mM for D-norleucine; Sus scrofa [Dixon 1965b]
- 0.4 mM for D-Trp (pH 7.5, 25°C, mutant enzyme DELTASer308-Lys321); Rhodotorula toruloides [Piubelli 2002]
- 0.425 mM for D-Lys (pH 8.0, 37°C); Cyprinus carpio [Sarower 2005]
- 0.45 mM for D-Trp (mutant enzyme F258A, in 50 mM potassium phosphate buffer, pH 8.0, at 30°C); Trigonopsis variabilis [Komarova 2012]
- 0.45 mM for D-Tyr (wild type enzyme, in 50 mM potassium phosphate buffer, pH 8.0, at 30°C); Trigonopsis variabilis [Komarova 2012]
- 0.46 mM for D-2-aminobutyrate; Sus scrofa [Dixon 1965b]
- 0.46 mM for D-Met (wild type enzyme, in 50 mM potassium phosphate buffer, pH 8.0, at 30°C); Trigonopsis variabilis [Komarova 2012]
- 0.46 mM for D-Trp (mutant enzyme F258S, in 50 mM potassium phosphate buffer, pH 8.0, at 30°C); Trigonopsis variabilis [Komarova 2012]
- 0.47 mM for D-alanine (mutant P219L, pH 8.0, 25°C); Homo sapiens [Rachadech 2020]
- 0.49 mM for D-Trp (wild type enzyme, in 50 mM potassium phosphate buffer, pH 8.0, at 30°C); Trigonopsis variabilis [Komarova 2012]
- 0.5 mM for D-2-fluoro-phenylglycine (mutant enzyme M213G, in 75 mM sodium diphosphate buffer, pH 8.5 at 25°C); Rhodotorula toruloides [Caligiuri 2008]
- 0.5 mM for D-2-fluoro-phenylglycine (wild type enzyme, in 75 mM sodium diphosphate buffer, pH 8.5 at 25°C); Rhodotorula toruloides [Caligiuri 2008]
- 0.5 mM for D-alanine (mutant enzyme Y238R, in 50 mM sodium diphosphate, pH 8.5, at air (21%) oxygen saturation, at 25°C, apparent value); Rhodotorula toruloides [Boselli 2007]
- 0.5 mM for D-leucine; Rhodotorula toruloides [Pollegioni 1992]
- 0.5 mM for O2 (in 75 mM sodium diphosphate buffer (pH 8.3) at 25°C); Rattus norvegicus [Frattini 2011]
- 0.56 mM for D-Pro (wild-type enzyme); Sus scrofa [Setoyama 2006]
- 0.6 mM for D-4-fluoro-phenylglycine (mutant enzyme M213G, in 75 mM sodium diphosphate buffer, pH 8.5 at 25°C); Rhodotorula toruloides [Caligiuri 2008]
- 0.6 mM for D-alanine (mutant enzyme S335R, in 50 mM sodium diphosphate, pH 8.5, at air (21%) oxygen saturation, at 25°C, apparent value); Rhodotorula toruloides [Boselli 2007]
- 0.6 mM for D-alanine (mutant enzyme T60A/Q144R/K152E, apparent value, at 25°C and pH 8.5); Rhodotorula toruloides [Rosini 2008]
- 0.6 mM for D-cysteine (pH 8.5, 25°C); Homo sapiens [Murtas 2017]
- 0.6 mM for D-methionine (wild type enzyme, apparent value, at 25°C and pH 8.5); Rhodotorula toruloides [Rosini 2008]
- 0.63 mM for D-Val (wild-type enzyme); Sus scrofa [Setoyama 2006]
- 0.63 mM for D-valine (pH 8, 55°C); Rasamsonia emersonii [Shimekake 2019]
- 0.65 mM for D-Met (wild-type enzyme); Sus scrofa [Setoyama 2006]
- 0.67 mM for D-Met (mutant enzyme E220D/Y224G); Sus scrofa [Setoyama 2006]
- 0.67 mM for D-Met (mutant enzyme R221D/Y224G); Sus scrofa [Setoyama 2006]
- 0.67 mM for D-valine (wild-type); Sus scrofa [Setoyama 2002]
- 0.7 mM for D-4-fluoro-phenylglycine (wild type enzyme, in 75 mM sodium diphosphate buffer, pH 8.5 at 25°C); Rhodotorula toruloides [Caligiuri 2008]
- 0.7 mM for D-alanine (free enzyme); Rhodotorula toruloides [Hsieh 2009]
- 0.7 mM for D-alanine (mutant enzyme Y223F, in 50 mM sodium diphosphate, pH 8.5, at air (21%) oxygen saturation, at 25°C, apparent value); Rhodotorula toruloides [Boselli 2007]
- 0.7 mM for D-kynurenine (pH 8.5, 25°C); Homo sapiens [Murtas 2017]
- 0.7 mM for D-tryptophan (immobilized enzyme); Sus scrofa [Parkin 1979]
- 0.7 mM for O2; Trigonopsis variabilis [Trampitsch 2005]
- 0.73 mM for D-proline (mutant P219L, pH 8.0, 25°C); Homo sapiens [Rachadech 2020]
- 0.75 mM for D-alanine (wild-type, pH 8.0, 25°C); Homo sapiens [Rachadech 2020]
- 0.77 mM for D-Ala (wild-type enzyme); Sus scrofa [Setoyama 2006]
- 0.77 mM for D-Phe (mutant enzyme R221D/Y224G); Sus scrofa [Setoyama 2006]
- 0.78 mM for D-Leu (wild type enzyme, in 50 mM potassium phosphate buffer, pH 8.0, at 30°C); Trigonopsis variabilis [Komarova 2012]

References:
[Sacchi 2002] Sacchi, S.; Lorenzi, S.; Molla, G.; Pilone, M.S.; Rossetti, C.; Pollegioni, L. Engineering the substrate specificity of D-amino-acid oxidase (2002), J. Biol. Chem., 277, 27510-27516.
[Dixon 1965b] Dixon, M.; Kleppe, K. D-Amino acid oxidase II. specificity, competitive inhibition and reaction sequence (1965), Biochim. Biophys. Acta, 96, 368-382.
[Pollegioni 1992] Pollegioni, L.; Falbo, A.; Pilone, M.S. Specificity and kinetics of Rhodotorula gracilis D-amino acid oxidase (1992), Biochim. Biophys. Acta, 1120, 11-16.
[Berg 1976] Berg, C.P.; Rodden, F.A. Purification of D-amino oxidase from Trigonopsis variabilis (1976), Anal. Biochem., 71, 214-222.
[Rosenfeld 1977] Rosenfeld, M.G.; Leiter, E.H. Isolation and characterization of a mitochondrial D-amino acid oxidase from Neurospora crassa (1977), Can. J. Biochem., 55, 66-74.
[Parkin 1979] Parkin, K.; Hultin, H.O. Immobilization and characterization of D-amino acid oxidase (1979), Biotechnol. Bioeng., 21, 939-953.
[Kubicek-Pranz 1985] Kubicek-Pranz, E.M.; Röhr, M. D-amino acid oxidase from the yeast Trigonopsis variabilis (1985), J. Appl. Biochem., 7, 104-113.
[Schraeder 1996] Schraeder, T.; Andreesen, J.R. Properties and chemical modification of D-amino acid oxidase from Trigonopsis variabilis (1996), Arch. Microbiol., 165, 41-47.
[Bergmeyer 1974] Bergmeyer, H.U. D-Aminosäure-Oxydase (1974), Methods Enzym. Anal. , 3rd Ed. (Bergmeyer, H. U. , ed. ), 1, 460-461.
[Setoyama 2002] Setoyama, C.; Nishina,Y.; Tamaoki, H.; Mizutani, H.; Miyahara, I.; Hirotsu, K.; Shiga, K.; Miura, R. Effects of hydrogen bond in association with flavin and substrate in flavoenzyme D-amino acid oxidase. The catalytic and structural roles of gly313 and thr317 (2002), J. Biochem., 131, 59-69.
[Molla 2000] Molla, G.; Porrini, D.; Job, V.; Motteran, L.; Vegezzi, C.; Campaner, S.; Pilone, M.S.; Pollegioni, L. Role of arginine 285 in the active site of Rhodotorula gracilis D-amino acid oxidase. A site-directed mutagenesis study (2000), J. Biol. Chem., 275, 24715-24721.
[Moreno 1996] Moreno, J.A.; Montes, F.J.; Catalan, J.; Galan, M.A. Inhibition of D-amino acid oxidase by alpha-keto acids analogs of amino acids (1996), Enzyme Microb. Technol., 18, 379-382.
[Bakke 2004] Bakke, M.; Kajiyama, N. Improvement in thermal stability and substrate binding of pig kidney D-amino acid oxidase by chemical modification (2004), Appl. Biochem. Biotechnol., 112, 123-131.
[Boselli 2004] Boselli, A.; Piubelli, L.; Molla, G.; Sacchi, S.; Pilone, M.S.; Ghisla, S.; Pollegioni, L. On the mechanism of Rhodotorula gracilis D-amino acid oxidase: role of the active site serine 335 (2004), Biochim. Biophys. Acta, 1702, 19-32.
[Sarower 2005] Sarower, M.G.; Okada, S.; Abe, H. Catalytic and structural characteristics of carp hepatopancreas D-amino acid oxidase expressed in Escherichia coli (2005), Comp. Biochem. Physiol. B, 140, 417-425.
[Boselli 2002] Boselli, A.; Sacchi, S.; Job, V.; Pilone, M.S.; Pollegioni, L. Role of tyrosine 238 in the active site of Rhodotorula gracilis D-amino acid oxidase. A site-directed mutagenesis study (2002), Eur. J. Biochem., 269, 4762-4771.
[Piubelli 2002] Piubelli, L.; Caldinelli, L.; Molla, G.; Pilone, M.S.; Pollegioni, L. Conversion of the dimeric D-amino acid oxidase from Rhodotorula gracilis to a monomeric form. A rational mutagenesis approach (2002), FEBS Lett., 526, 43-48.
[Bakke 2006] Bakke, M.; Setoyama, C.; Miura, R.; Kajiyama, N. Thermostabilization of porcine kidney D-amino acid oxidase by a single amino acid substitution (2006), Biotechnol. Bioeng., 93, 1023-1027.
[Setoyama 2006] Setoyama, C.; Nishina, Y.; Mizutani, H.; Miyahara, I.; Hirotsu, K.; Kamiya, N.; Shiga, K.; Miura, R. Engineering the substrate specificity of porcine kidney D-amino acid oxidase by mutagenesis of the active-site lid (2006), J. Biochem., 139, 873-879.
[Trampitsch 2005] Trampitsch, C.; Slavica, A.; Riethorst, W.; Nidetzky, B. Reaction of Trigonopsis variabilis D-amino acid oxidase with 2,6-dichloroindophenol: kinetic characterization and development of an oxygen-independent assay of the enzyme activity (2005), J. Mol. Catal. B, 32, 271-278.
[Boselli 2007] Boselli, A.; Piubelli, L.; Molla, G.; Pilone, M.S.; Pollegioni, L.; Sacchi, S. Investigating the role of active site residues of Rhodotorula gracilis D-amino acid oxidase on its substrate specificity (2007), Biochimie, 89, 360-368.
[Sparey 2008] Sparey, T.; Abeywickrema, P.; Almond, S.; Brandon, N.; Byrne, N.; Campbell, A.; Hutson, P.H.; Jacobson, M.; Jones, B.; Munshi, S.; Pascarella, D.; Pike, A.; Prasad, G.S.; Sachs, N.; Sakatis, M.; Sardana, V.; Venkatraman, S.; Young, M.B. The discovery of fused pyrrole carboxylic acids as novel, potent D-amino acid oxidase (DAO) inhibitors (2008), Bioorg. Med. Chem. Lett., 18, 3386-3391.
[Pollegioni 2007a] Pollegioni, L.; Piubelli, L.; Sacchi, S.; Pilone, M.S.; Molla, G. Physiological functions of D-amino acid oxidases: from yeast to humans (2007), Cell. Mol. Life Sci., 64, 1373-1394.
[Pollegioni 2007b] Pollegioni, L.; Sacchi, S.; Caldinelli, L.; Boselli, A.; Pilone, M.S.; Piubelli, L.; Molla, G. Engineering the properties of D-amino acid oxidases by a rational and a directed evolution approach (2007), Curr. Protein Pept. Sci., 8, 600-618.
[Adage 2008] Adage, T.; Trillat, A.C.; Quattropani, A.; Perrin, D.; Cavarec, L.; Shaw, J.; Guerassimenko, O.; Giachetti, C.; Greco, B.; Chumakov, I.; Halazy, S.; Roach, A.; Zaratin, P. In vitro and in vivo pharmacological profile of AS057278, a selective D-amino acid oxidase inhibitor with potential anti-psychotic properties (2008), Eur. Neuropsychopharmacol., 18, 200-214.
[Rosini 2008] Rosini, E.; Molla, G.; Rossetti, C.; Pilone, M.S.; Pollegioni, L.; Sacchi, S. A biosensor for all D-amino acids using evolved D-amino acid oxidase (2008), J. Biotechnol., 135, 377-384.
[Ferraris 2008] Ferraris, D.; Duvall, B.; Ko, Y.S.; Thomas, A.G.; Rojas, C.; Majer, P.; Hashimoto, K.; Tsukamoto, T. Synthesis and biological evaluation of D-amino acid oxidase inhibitors (2008), J. Med. Chem., 51, 3357-3359.
[Caligiuri 2008] Caligiuri, A.; DArrigo, P.; Rosini, E.; Pedrocchi-Fantoni, G.; Tessaro, D.; Molla, G.; Servi, S.; Pollegioni, L. Activity of yeast D-amino acid oxidase on aromatic unnatural amino acids (2008), J. Mol. Catal. B, 50, 93-98.
[Williams 2009] Williams, M. Commentary: genome-based CNS drug discovery: D-amino acid oxidase (DAAO) as a novel target for antipsychotic medications: progress and challenges (2009), Biochem. Pharmacol., 78, 1360-1365.
[Hsieh 2009] Hsieh, H.C.; Kuan, I.C.; Lee, S.L.; Tien, G.Y.; Wang, Y.J.; Yu, C.Y. Stabilization of D-amino acid oxidase from Rhodosporidium toruloides by immobilization onto magnetic nanoparticles (2009), Biotechnol. Lett., 31, 557-563.
[Rosini 2009] Rosini, E.; Pollegioni, L.; Ghisla, S.; Orru, R.; Molla, G. Optimization of D-amino acid oxidase for low substrate concentrations - towards a cancer enzyme therapy (2009), FEBS J., 276, 4921-4932.
[Duplantier 2009] Duplantier, A.J.; Becker, S.L.; Bohanon, M.J.; Borzilleri, K.A.; Chrunyk, B.A.; Downs, J.T.; Hu, L.Y.; El-Kattan, A.; James, L.C.; Liu, S.; Lu, J.; Maklad, N.; Mansour, M.N.; Mente, S.; Piotrowski, M.A.; Sakya, S.M.; Sheehan, S.; Steyn, S.J.; Strick, C.A.; Williams, V.A.; Zhang, L. Discovery, SAR, and pharmacokinetics of a novel 3-hydroxyquinolin-2(1H)-one series of potent D-amino acid oxidase (DAAO) inhibitors (2009), J. Med. Chem., 52, 3576-3585.
[Katane 2010b] Katane, M.; Saitoh, Y.; Seida, Y.; Sekine, M.; Furuchi, T.; Homma, H.; Chem. Biodivers. 7, 1424-1434 (2010) Comparative characterization of three D-aspartate oxidases and one D-amino acid oxidase from Caenorhabditis elegans
[Saam 2010] Saam, J.; Rosini, E.; Molla, G.; Schulten, K.; Pollegioni, L.; Ghisla, S. O2 reactivity of flavoproteins: dynamic access of dioxygen to the active site and role of a H+ relay system in D-amino acid oxidase (2010), J. Biol. Chem., 285, 24439-24446.
[Caldinelli 2010] Caldinelli, L.; Molla, G.; Bracci, L.; Lelli, B.; Pileri, S.; Cappelletti, P.; Sacchi, S.; Pollegioni, L. Effect of ligand binding on human D-amino acid oxidase: implications for the development of new drugs for schizophrenia treatment (2010), Protein Sci., 19, 1500-1512.
[Sacchi 2012] Sacchi, S.; Caldinelli, L.; Cappelletti, P.; Pollegioni, L.; Molla, G. Structure-function relationships in human D-amino acid oxidase (2012), Amino Acids, 43, 1833-1850.
[Komarova 2012] Komarova, N.V.; Golubev, I.V.; Khoronenkova, S.V.; Chubar, T.A.; Tishkov, V.I.; Biochemistry 77, 1181-1189 (2012) Engineering of substrate specificity of D-amino acid oxidase from the yeast Trigonopsis variabilis: directed mutagenesis of Phe258 residue
[Raje 2013] Raje, M.; Hin, N.; Duvall, B.; Ferraris, D.V.; Berry, J.F.; Thomas, A.G.; Alt, J.; Rojas, C.; Slusher, B.S.; Tsukamoto, T. Synthesis of kojic acid derivatives as secondary binding site probes of D-amino acid oxidase (2013), Bioorg. Med. Chem. Lett., 23, 3910-3913.
[Kopf 2011] Kopf, J.; Hormigo, D.; Garcia, J.L.; Acebal, C.; de la Mata, I.; Arroyo, M. Inhibition of recombinant d-amino acid oxidase from Trigonopsis variabilis by salts (2011), Enzyme Res., 2011, 158541.
[Frattini 2011] Frattini, L.F.; Piubelli, L.; Sacchi, S.; Molla, G.; Pollegioni, L. Is rat an appropriate animal model to study the involvement of D-serine catabolism in schizophrenia? Insights from characterization of D-amino acid oxidase (2011), FEBS J., 278, 4362-4373.
[Hondo 2013] Hondo, T.; Warizaya, M.; Niimi, T.; Namatame, I.; Yamaguchi, T.; Nakanishi, K.; Hamajima, T.; Harada, K.; Sakashita, H.; Matsumoto, Y.; Orita, M.; Takeuchi, M. 4-Hydroxypyridazin-3(2H)-one derivatives as novel D-amino acid oxidase inhibitors (2013), J. Med. Chem., 56, 3582-3592.
[Pollegioni 2011] Pollegioni, L.; Molla, G. New biotech applications from evolved D-amino acid oxidases (2011), Trends Biotechnol., 29, 276-283.
[Takahashi 2014] Takahashi, S.; Furukawara, M.; Omae, K.; Tadokoro, N.; Saito, Y.; Abe, K.; Kera, Y. A highly stable d-amino acid oxidase of the thermophilic bacterium Rubrobacter xylanophilus (2014), Appl. Environ. Microbiol., 80, 7219-7229 .
[Hin 2016] Hin, N.; Duvall, B.; Berry, J.F.; Ferraris, D.V.; Rais, R.; Alt, J.; Rojas, C.; Slusher, B.S.; Tsukamoto, T. D-Amino acid oxidase inhibitors based on the 5-hydroxy-1,2,4-triazin-6(1H)-one scaffold (2016), Bioorg. Med. Chem. Lett., 26, 2088-2091 .
[Xie 2016] Xie, D.; Lu, J.; Xie, J.; Cui, J.; Li, T.F.; Wang, Y.C.; Chen, Y.; Gong, N.; Li, X.Y.; Fu, L.; Wang, Y.X. Discovery and analgesic evaluation of 8-chloro-1,4-dihydropyrido[2,3-b]pyrazine-2,3-dione as a novel potent D-amino acid oxidase inhibitor (2016), Eur. J. Med. Chem., 117, 19-32 .
[Hin 2015] Hin, N.; Duvall, B.; Ferraris, D.; Alt, J.; Thomas, A.G.; Rais, R.; Rojas, C.; Wu, Y.; Wozniak, K.M.; Slusher, B.S.; Tsukamoto, T. 6-Hydroxy-1,2,4-triazine-3,5(2H,4H)-dione derivatives as novel D-amino acid oxidase inhibitors (2015), J. Med. Chem., 58, 7258-7272 .
[Liu 2017] Liu, Q.; Chen, L.; Zhang, Z.; Du, B.; Xiao, Y.; Yang, K.; Gong, L.; Wu, L.; Li, X.; He, Y. pH-Dependent enantioselectivity of D-amino acid oxidase in aqueous solution (2017), Sci. Rep., 7, 2994 .
[Kato 2018] Kato, Y.; Hin, N.; Maita, N.; Thomas, A.G.; Kurosawa, S.; Rojas, C.; Yorita, K.; Slusher, B.S.; Fukui, K.; Tsukamoto, T. Structural basis for potent inhibition of D-amino acid oxidase by thiophene carboxylic acids (2018), Eur. J. Med. Chem., 159, 23-34 .
[Murtas 2017] Murtas, G.; Sacchi, S.; Valentino, M.; Pollegioni, L. Biochemical properties of human D-amino acid oxidase (2017), Front. Mol. Biosci., 4, 88 .
[Rachadech 2020] Rachadech, W.; Kato, Y.; Abou El-Magd, R.M.; Shishido, Y.; Kim, S.H.; Sogabe, H.; Maita, N.; Yorita, K.; Fukui, K. P219L substitution in human D-amino acid oxidase impacts the ligand binding and catalytic efficiency (2020), J. Biochem., 168, 557-567 .
[Shimekake 2019] Shimekake, Y.; Furuichi, T.; Abe, K.; Kera, Y.; Takahashi, S. A novel thermostable D-amino acid oxidase of the thermophilic fungus Rasamsonia emersonii strain YA (2019), Sci. Rep., 9, 11948 .